Carbon metabolism in Rothia mucilaginosa ATCC 25296
Subsystem of iRM23NL: Genome-scale metabolic model of Rothia mucilaginosa DSM20746 (BioModels MODEL2310240001), a genome-scale metabolic model of Rothia mucilaginosa ATCC 25296. It holds 36 reactions and 34 genes.

1. L-alanine transaminase, EC 2.6.1.2
   2-Oxoglutarate + L-Alanine <-> L-Glutamate + Pyruvate  (cytosol)
   Genes: ROTMU0001_RS04980 or dapC [ROTMU0001_RS05175]

2. Aspartate transaminase, EC 2.6.1.1
   2-Oxoglutarate + L-Aspartate <-> L-Glutamate + Oxaloacetate  (cytosol)
   Genes: ROTMU0001_RS04385

3. Malate dehydrogenase, EC 1.1.1.299, 1.1.1.37
   L-Malate + NAD+ <-> H+ + NADH + Oxaloacetate  (cytosol)
   Genes: ROTMU0001_RS07830 or cas3g [ROTMU0001_RS00590]

4. Pyruvate dehydrogenase, EC 1.2.1.51, 1.2.4.1, 1.8.1.4, 2.3.1.12, 1.2.1.-
   CoA + NAD+ + Pyruvate -> Acetyl-CoA + CO2 + NADH  (cytosol)
   Genes: ROTMU0001_RS00660

5. Acetyl-CoA carboxylase, EC 6.4.1.2
   Acetyl-CoA + ATP + Bicarbonate -> ADP + H+ + Malonyl CoA + Phosphate  (cytosol)

6. Serine O-acetyltransferase, EC 2.3.1.30
   Acetyl-CoA + L-Serine -> O-Acetyl-L-serine + CoA  (cytosol)
   Genes: epsC [ROTMU0001_RS00180]

7. Cysteine synthase, EC 2.5.1.47, 2.5.1.65
   O-Acetyl-L-serine + Hydrogen sulfide -> Acetate + L-Cysteine + H+  (cytosol)
   Genes: cysK [ROTMU0001_RS00185] or ROTMU0001_RS08320 or ROTMU0001_RS06650

8. Acetate kinase, EC 2.7.2.1, 2.7.2.15
   Acetate + ATP <-> Acetyl phosphate + ADP  (cytosol)
   Genes: ROTMU0001_RS01130

9. Pyruvate carboxylase, EC 6.4.1.1
   ATP + Bicarbonate + Pyruvate -> ADP + H+ + Oxaloacetate + Phosphate  (cytosol)

10. Dihydroxyacetone kinase, EC 2.7.1.29
   ATP + Dihydroxyacetone -> ADP + Dihydroxyacetone phosphate + H+  (cytosol)
   Genes: ROTMU0001_RS01360

11. Triose-phosphate isomerase, EC 5.3.1.1
   Dihydroxyacetone phosphate <-> Glyceraldehyde 3-phosphate  (cytosol)
   Genes: ROTMU0001_RS08045

12. Glyceraldehyde-3-phosphate dehydrogenase, EC 1.2.1.12, 1.2.1.59
   Glyceraldehyde 3-phosphate + NAD+ + Phosphate <-> 3-Phospho-D-glyceroyl phosphate + H+ + NADH  (cytosol)
   Genes: gap [ROTMU0001_RS08050] or ROTMU0001_RS02480

13. Phosphoglycerate kinase, EC 2.7.2.3
   3-Phospho-D-glycerate + ATP <-> 3-Phospho-D-glyceroyl phosphate + ADP  (cytosol)
   Genes: ROTMU0001_RS08045

14. Transketolase, EC 2.2.1.1
   D-Erythrose 4-phosphate + D-Xylulose 5-phosphate <-> D-Fructose 6-phosphate + Glyceraldehyde 3-phosphate  (cytosol)
   Genes: tkt [ROTMU0001_RS07965]

15. Transaldolase, EC 2.2.1.2
   Sedoheptulose 7-phosphate + Glyceraldehyde 3-phosphate <-> D-Erythrose 4-phosphate + D-Fructose 6-phosphate  (cytosol)
   Genes: tal [ROTMU0001_RS07970]

16. Fructose-bisphosphate aldolase, EC 4.1.2.13
   D-Fructose 1,6-bisphosphate <-> Dihydroxyacetone phosphate + Glyceraldehyde 3-phosphate  (cytosol)
   Genes: fbaA [ROTMU0001_RS02390]

17. Enolase, EC 4.2.1.11
   D-Glycerate 2-phosphate <-> H2O + Phosphoenolpyruvate  (cytosol)
   Genes: eno [ROTMU0001_RS07185]

18. Pyruvate kinase, EC 2.7.1.40
   ADP + H+ + Phosphoenolpyruvate -> ATP + Pyruvate  (cytosol)
   Genes: fabF [ROTMU0001_RS00330]

19. Glycolate oxidase, EC 1.1.3.15
   Glycolate + O2 -> Glyoxylate + Hydrogen peroxide  (cytosol)

20. Phosphoglycerate mutase, EC 5.4.2.1, 5.4.2.11, 5.4.2.12
   D-Glycerate 2-phosphate <-> 3-Phospho-D-glycerate  (cytosol)
   Genes: ROTMU0001_RS08870

21. L-serine deaminase, EC 4.3.1.15, 4.3.1.17, 4.3.1.19
   L-Serine -> Ammonium + Pyruvate  (cytosol)
   Genes: ilvA [ROTMU0001_RS07135]

22. Succinyl-CoA synthetase (ADP-forming), EC 6.2.1.5
   ATP + CoA + Succinate <-> ADP + Phosphate + Succinyl-CoA  (cytosol)
   Genes: sucC [ROTMU0001_RS03725] and sucD [ROTMU0001_RS03730]

23. Succinyl-coA reductase (NADPH), EC 1.2.1.76
   H+ + NADPH + Succinyl-CoA <-> CoA + NADP+ + Succinic semialdehyde  (cytosol)
   Genes: ROTMU0001_RS02370

24. Catalase, EC 1.11.1.21, 1.11.1.6
   2 Hydrogen peroxide -> 2 H2O + O2  (cytosol)

25. 6-phosphogluconolactonase, EC 3.1.1.31
   6-phospho-D-glucono-1,5-lactone + H2O -> H+ + 6-Phospho-D-gluconate  (cytosol)
   Genes: ROTMU0001_RS07985

26. Phosphogluconate dehydrogenase, EC 1.1.1.351, 1.1.1.44
   6-Phospho-D-gluconate + NADP+ -> CO2 + NADPH + D-Ribulose 5-phosphate  (cytosol)
   Genes: gndA [ROTMU0001_RS00175]

27. Ribulose 5-phosphate 3-epimerase, EC 5.1.3.1
   D-Ribulose 5-phosphate <-> D-Xylulose 5-phosphate  (cytosol)
   Genes: rpe [ROTMU0001_RS00100]

28. Formate-tetrahydrofolate ligase, EC 6.3.4.3
   ATP + Formate + 5,6,7,8-Tetrahydrofolate -> 10-Formyltetrahydrofolate + ADP + Phosphate  (cytosol)
   Genes: ROTMU0001_RS06470

29. Methenyltetrahydrofolate cyclohydrolase, EC 1.5.1.15, 3.5.4.9
   H2O + 5,10-Methenyltetrahydrofolate <-> 10-Formyltetrahydrofolate + H+  (cytosol)
   Genes: ROTMU0001_RS06470

30. Glycine-cleavage complex, EC 1.4.4.2
   Glycine + H+ + Lipoylprotein S2X -> S Aminomethyldihydrolipoylprotein CH6NS2X + CO2  (cytosol)
   Genes: ROTMU0001_RS03640

31. Glycine cleavage complex, EC 2.1.2.10
   S Aminomethyldihydrolipoylprotein CH6NS2X + 5,6,7,8-Tetrahydrofolate -> Dihydrolipolprotein H2S2X + 5,10-Methylenetetrahydrofolate + Ammonium  (cytosol)
   Genes: gcvT [ROTMU0001_RS04540]

32. Glycine-cleavage complex, EC 1.8.1.4
   Dihydrolipolprotein H2S2X + NAD+ -> H+ + Lipoylprotein S2X + NADH  (cytosol)
   Genes: ROTMU0001_RS03640

33. Glycine cleavage system, cytosol, EC 1.4.4.2, 1.8.1.4, 2.1.2.10
   CO2 + 5,10-Methylenetetrahydrofolate + NADH + Ammonium -> Glycine + NAD+ + 5,6,7,8-Tetrahydrofolate  (cytosol)
   Genes: gcvT [ROTMU0001_RS04540]

34. Glycine Cleavage System, EC 1.4.4.2, 1.8.1.4, 2.1.2.10
   Glycine + NAD+ + 5,6,7,8-Tetrahydrofolate -> CO2 + 5,10-Methylenetetrahydrofolate + NADH + Ammonium  (cytosol)
   Genes: (gcvH [ROTMU0001_RS01390] and gcvP [ROTMU0001_RS04535]) or (ROTMU0001_RS03640 and gcvT [ROTMU0001_RS04540])

35. Methylenetetrahydrofolate dehydrogenase (NADP), EC 1.5.1.5
   5,10-Methylenetetrahydrofolate + NADP+ <-> 5,10-Methenyltetrahydrofolate + NADPH  (cytosol)
   Genes: ROTMU0001_RS06470

36. Glycine hydroxymethyltransferase, reversible, EC 2.1.2.1
   L-Serine + 5,6,7,8-Tetrahydrofolate <-> Glycine + H2O + 5,10-Methylenetetrahydrofolate  (cytosol)
   Genes: glyA [ROTMU0001_RS07260]